Ripretinib Action Pathway (SMP0126912, PW128527)

Organism: Homo sapiens
Category: Drug Action

Proteins:
Antithrombin-III (SERPINC1, P01008); Coagulation factor X (F10, P00742); Prothrombin (F2, P00734); Fibrinogen alpha chain (FGA, P02671); Fibrinogen beta chain (FGB, P02675); Fibrinogen gamma chain (FGG, P02679)

Compounds and other labels in the diagram:
Calcium; Inhibition

Summary:
Ripretinib is a kinase inhibitor primarily used to treat advanced gastrointestinal stromal tumor (GIST) that has not responded well to other kinase inhibitors like sunitinib and imatinib. Marketed under the name Qinlock, this medication is manufactured by Deciphera Pharmaceuticals and received FDA approval on May 15, 2020. It is notable for being the first drug approved as a fourth-line therapy, specifically for patients who have previously undergone treatment with at least three other kinase inhibitors, including imatinib. Ripretinib's mechanism of action involves inhibiting protein kinases, including both wild type and mutant forms of platelet-derived growth factor receptor A (PDGFRA) and KIT, which are implicated in the majority of gastrointestinal stromal tumors (GIST). This medication has been shown to inhibit other genes like PDGFRB, BRAF, VEGF, and TIE2 in laboratory studies. Its unique dual mechanism involves binding to the kinase switch pocket as well as the activation loop, effectively turning off the kinase and halting its ability to promote uncontrolled cell growth.

References:
PMID 29126136, PMID 6688357, PMID 2990550, PMID 14702039, PMID 6298709, PMID 6572945, PMID 8476848, PMID 1902434, PMID 3768336